Caspase 3/7‐PKCD‐Akt/p38 MAPK signaling pathway in the radiation‐induced apoptotic cells stimulated live tumor cell growth in human pancreatic carcinoma (Panc1) in vitro
Dying tumor cells stimulate proliferation of living tumor cells via caspase‐dependent protein kinase Cδ activation in pancreatic ductal adenocarcinoma. Jin Cheng, et al. Mol Oncol. 2015 Jan;9(1):105-114. PMC4528398, Figure 6

A schematic representation of caspase 3/7‐PKCδ‐Akt/p38 MAPK signaling pathway in the radiation‐induced apoptotic cells stimulated live tumor cell growth in human pancreatic carcinoma (Panc1) in vitro. After radiation, apoptotic executioner caspase 7 and 3 are cleaved and activated. Activated caspase 7 and 3, eventually via caspase 3, cleave PKCδ to generate a catalytic fragment (CF) and then activate PKCδ. Activated PKCδ CF further phosphorylates and activates Akt or p38 MAPK directly or indirectly and then subsequently causes release of growth factors to stimulate the proliferation of neighboring live tumor cells.
